Drug: Meglumine (JP19/USP/INN)
KEGG drug D01796

[Properties]
  Formula: C7H17NO5
  Exact mass: 195.1107
  Mol weight: 195.21

[Efficacy]
  Diagnostic aid (radiopaque medium)

[Classification]
  Drugs listed in the Japanese Pharmacopoeia > Chemicals

[Cross-references]
  CAS: 6284-40-8
  PubChem: 7848858
  ChEBI: 59732
  LigandBox: D01796
  J-GLOBAL: J8.375E
